SETD7-YAP-AXIN1-beta-catenin complex
Homo sapiens, CORUM

Synonyms: SETD7-YAP1-AXIN1-CTNNB1 complex
Functions: regulation of Wnt signaling pathway; regulation of hippo signaling
Cell line: HEK-293T cells
Purification: coimmunoprecipitation
Reference: PMID 27046831

Subunits (4):
- AXIN1 (axin 1): Axin-1
- CTNNB1 (catenin beta 1): Catenin beta-1
- SETD7 (SET domain containing 7, histone lysine methyltransferase): Histone-lysine N-methyltransferase SETD7
- YAP1 (Yes1 associated transcriptional regulator): Transcriptional coactivator YAP1
